thymine degradation

Organism: Arabidopsis thaliana
Source: AraCyc PMN 17

Identifier: PWY-6430
Pathway class: Pyrimidine Nucleobase Degradation
References: PMID 16655478, 16656066, 16540542, 4986615, 3553866, 1903745, 11759049, 3926948, 12670488, 4841987

Summary:
Supporting evidence for this pathway in Arabidopsis thaliana col: This pathway is on the list of Accept-If-Predicted Pathways (AIPP) generated for the COMET project, which includes pathways that are present widely throughout the plant kingdom. The AIPP list contains pathways that are automatically accepted if they are predicted for any plant species database. However, AIPP pathways are not automatically imported into databases if they are not predicted by the Pathologic program. Summary from MetaCyc: General Background Pyrimidine nucleotides can be catabolized through three different pathways. The best characterized is the reductive pathway (this pathway and uracil degradation I (reductive)) in which the pyrimidine nucleotides are reduced to a β amino acid, CO2 and ammonia. The pathway is found in mammals, plants, some fungi and microorganisms [PMID 13428755, 13416173, 16655478, 16656066, 10656811]. The oxidative pathway (see uracil degradation II (oxidative)) is only found in a few bacterial species and has not been characterized nearly as well. In it uracil is converted to urea and malonate via barbiturate [PMID 12981104, 14955523]. A third pathway, known as the Rut pathway, was discovered much later in Escherichia coli and other bacteria (see uracil degradation III) [PMID 16540542]. That pathway starts with opening of the pyrimidine ring, and forms 3-hydroxypropanoate from uracil, with concomitant production of CO2 and ammonia. About This Pathway Some bacterial species are known to catabolize pyrimidines via a reductive pathway leading to the production of β-amino acids. The reductive pathway has been observed in various microorganisms including Clostridium uracilicum [PMID 13416173, 13416174], Acidovorax facilis [PMID 4986615], Escherichia coli [PMID 3553866], Pseudomonas aeruginosa [PMID 1903745], Ralstonia pickettii [PMID 7710277], Pseudomonas stutzeri, Pseudomonas putida [PMID 11759049], Burkholderia cepacia, Salmonella enterica [PMID 3926948] and Brevibacillus agri [PMID 12670488]. The reductive pathway of thymine is essentially the same in mammalian tissues [PMID 12981074, 13428755]. The product of the pathway, (R)-3-amino-2-methylpropanoate, is is a non-protein amino acid [PMID 4841987]. The stereoisomer of this compound, (S)-3-amino-2-methylpropanoate, is produced via the degradation of L-valine (see L-valine degradation I). While the (S) isomer is reabsorbed into the plasma, the (R) isomer is eliminated in urine [PMID 4841987, 6945923]. The pathway proceeds in three sequential enzymatic steps. The first enzyme is (NADP)-dependent dihydropyrimidine dehydrogenase (EC 1.3.1.2), which catalyzes the reversible reduction of both uracil and thymine to 5,6-dihydrouracil and 5,6-dihydrothymine, respectively. The second enzyme, dihydropyrimidinase (EC 3.5.2.2) performs reversible hydrolytic ring-opening of 5,6-dihydrouracil and 5,6-dihydrothymine to 3-ureidopropanoate and 3-(carbamoylamino)-2-methylpropanoate, respectively. Finally, MONOMER-15400 (EC 3.5.1.6) catalyzes the irreversible hydrolysis of 3-ureidopropanoate and 3-(carbamoylamino)-2-methylpropanoate to β-alanine and 3-amino-2-methylpropanoate, respectively, in a reaction that produces ammonium and carbon dioxide.

Reactions in order:
1. thymine + NADPH + H+ => 5,6-dihydrothymine + NADP+ (EC 1.3.1.2; RXN-11209)
   no enzyme is linked to this step in the database
2. 5,6-dihydrothymine + H2O => 3-(carbamoylamino)-2-methylpropanoate + H+ (EC 3.5.2.2; RXN-11211)
   no enzyme is linked to this step in the database
3. 3-(carbamoylamino)-2-methylpropanoate + H2O + 2 H+ => (R)-3-amino-2-methylpropanoate + ammonium + CO2 (EC 3.5.1.6; RXN-11210)
   no enzyme is linked to this step in the database
